Ligand: NE10790
Type: synthetic organic

Targets:
farnesyl diphosphate synthase [FDPS] (inhibitor, inhibition; pKi 7.0; human; PMID 18327899)
farnesyl diphosphate synthase [FDPS] (inhibitor, inhibition; pKi 4.2; human; PMID 18327899)